Rragd (MGI:MGI:1098604)
GO-CAM causal activity model. Organism: Mus musculus.

Other statements:
- Rragd (located in cytoplasm) [sequence orthology: GO_REF:0000008]
- Rragd (located in nucleus) [sequence orthology: GO_REF:0000008]